tylactone mycaminosyltransferase
Rhea reaction RHEA:21468

Enzyme classification: EC 2.4.1.316, tylactone mycaminosyltransferase
Equation: tylactone + dTDP-alpha-D-mycaminose = 5-O-beta-D-mycaminosyltylactone + dTDP + H(+)
Left side:
- tylactone: CHEBI:29700; formula C23H38O5, charge 0; SMILES CC[C@H]1C[C@@H](C)C(=O)/C=C/C(C)=C/[C@H](C)[C@@H](CC)OC(=O)C[C@@H](O)[C@H](C)[C@H]1O
- dTDP-alpha-D-mycaminose [dTDP-α-D-mycaminose(1−)]: CHEBI:63268; formula C18H30N3O14P2, charge -1; SMILES Cc1cn([C@H]2C[C@H](O)[C@@H](COP(=O)([O-])OP(=O)([O-])O[C@H]3O[C@H](C)[C@@H](O)[C@H]([NH+](C)C)[C@H]3O)O2)c(=O)[nH]c1=O
Right side:
- 5-O-beta-D-mycaminosyltylactone [5-O-β-D-mycaminosyltylactone(1+)]: CHEBI:76802; formula C31H54NO8, charge 1; SMILES CC[C@H]1C[C@@H](C)C(=O)/C=C/C(C)=C/[C@H](C)[C@@H](CC)OC(=O)C[C@@H](O)[C@H](C)[C@H]1O[C@@H]1O[C@H](C)[C@@H](O)[C@H]([NH+](C)C)[C@H]1O
- dTDP [dTDP(3−)]: CHEBI:58369; formula C10H13N2O11P2, charge -3; SMILES Cc1cn([C@H]2C[C@H](O)[C@@H](COP(=O)([O-])OP(=O)([O-])[O-])O2)c(=O)[nH]c1=O
- H(+) [hydron]: CHEBI:15378; formula H, charge 1; SMILES [H+]
Reaction SMILES (left to right): CC[C@H]1C[C@@H](C)C(=O)/C=C/C(C)=C/[C@H](C)[C@@H](CC)OC(=O)C[C@@H](O)[C@H](C)[C@H]1O.CC1=CN([C@H]2C[C@H](O)[C@@H](COP(=O)([O-])OP(=O)([O-])O[C@H]3O[C@H](C)[C@@H](O)[C@H]([NH+](C)C)[C@H]3O)O2)C(=O)NC1=O>>CC[C@H]1C[C@@H](C)C(=O)/C=C/C(C)=C/[C@H](C)[C@@H](CC)OC(=O)C[C@@H](O)[C@H](C)[C@H]1O[C@@H]1O[C@H](C)[C@@H](O)[C@H]([NH+](C)C)[C@H]1O.CC1=CN([C@H]2C[C@H](O)[C@@H](COP(=O)([O-])OP(=O)([O-])[O-])O2)C(=O)NC1=O.[H+]
Status: approved, chemically balanced.
Cross-references: MetaCyc RXN-15063; KEGG R06450

Enzymes curated in Swiss-Prot (1 proteins, 1 organisms):
- Streptomyces fradiae (Streptomyces roseoflavus): tylMII, Tylactone mycaminosyltransferase (P95747; experimental; PMID:15612702)

Literature: PMID:15612702, PMID:9031628
